Pathway figure: BTLA, a key regulator of VG9VD2 T-cell proliferation
Paper: BTLA, a key regulator of Vγ9Vδ2 T-cell proliferation. Julie Gertner-Dardenne, et al. Oncoimmunology. 2013 Sep 1;2(9):e25853. PMC3825728, F1

Caption: Figure 1. Lymphoma cells may regulate intranodal Vγ9Vδ2 T-cell expansion via a BTLA- and HVEM-dependent signaling pathway. (A) Isopentenyl pyrophosphate (IPP) produced by cancer cells can be recognized by the Vγ9Vδ2 T-cell receptor (TCR), hence stimulating Vγ9Vδ2 T-cell proliferation. Lymphoma cells expressing the herpesvirus entry mediator A (HVEM) inhibit the trasnduction of Vγ9Vδ2 TCR-elicited signals by interacting with B and T lymphocyte associated (BTLA), hence impeding Vγ9Vδ2 T-cell proliferation. (B) Monoclonal antibodies directed against BTLA or HVEM allow Vγ9Vδ2 T cells to proliferate in spite of the presence of HVEM+ lymphoma cells.
